# CitS-CitT (magnesium-citrate transport) two-component regulatory system
KEGG module M00487
Type: Functional set Pathway ko02020 Brite ko02022 Comment Signal Mg-citrate complex [CPD: C00305 C00158 ] Reference module
This entry has been withdrawn from the current release.

Required orthologs, block by block
1) two-component system, CitB family, sensor histidine kinase CitS (citS, K11637)
2) two-component system, CitB family, response regulator CitT (citT, K11638)

Logical definition
K11637 K11638
